1,4-alpha-glucan-branching enzyme (GBE1, UniProt Q04446)

Organism: Homo sapiens
EC: 2.4.1.18

Reactions catalysed
Amylose => Glycogen

Function
Required for sufficient glycogen accumulation. The alpha 1-6 branches of glycogen play an important role in increasing the solubility of the molecule and, consequently, in reducing the osmotic pressure within cells.